# Pnpla7, patatin-like phospholipase domain containing 7 (Mus musculus)

Lipid-related gene in the LIPID MAPS Proteome Database (LMP006598). Gene ID 241274. UniProt A2AJ88.

Synonyms: BC027342; E430013P11Rik; Nre
Map Location: 2 A3 2
EC Number: 3.1.1.-
Function: Serine hydrolase, whose specific chemical modification by certain organophosphorus (OP) compounds leads to distal axonopathy (By similarity). Isoform 1 and isoform 2 have equal enzyme activity. Isoform 3 has no enzyme activity. {ECO:0000250, ECO:0000269 PubMed:22326266}.
Induction: By nutritional conditions. Expression of isoform 3 is switched to the expression of isoform 2 during fasting. In the examined tissues, high expression levels of isoform 3 are detected in fed status, but expression is significantly decreased to about one fourth in fasted status. Isoform 2 expression levels are down- regulated under fed status and are up-regulated in fasted status. Isoform 1 expression levels are not affected by fasting. {ECO:0000269 PubMed:22326266}.
Similarity: Belongs to the NTE family. {ECO:0000305}.
Similarity: Contains 1 patatin domain. {ECO:0000305}.
Similarity: Contains 3 cyclic nucleotide-binding domains. {ECO:0000255 PROSITE-ProRule:PRU00060}.
Subcellular Location: Isoform 1: Endoplasmic reticulum membrane; Single-pass membrane protein.
Subcellular Location: Isoform 2: Endoplasmic reticulum membrane; Single-pass membrane protein.
Subcellular Location: Isoform 3: Endoplasmic reticulum membrane; Single-pass membrane protein.
Subcellular Location: Membrane {ECO:0000305}; Single-pass membrane protein {ECO:0000305}. Nucleus membrane {ECO:0000250}; Single-pass membrane protein {ECO:0000250}. Mitochondrion membrane {ECO:0000250}; Single-pass membrane protein {ECO:0000250}. Lysosome membrane {ECO:0000250}; Single-pass membrane protein {ECO:0000250}. Microsome membrane {ECO:0000250}; Single-pass membrane protein {ECO:0000250}. Note=Found in the nuclear, mitochondrial, lysosomal, and microsomal fractions. {ECO:0000250}.
Tissue Specificity: Isoform 1, isoform 2 and isoform 3 are expressed in white adipose tissue, cardiac muscle, skeletal muscle, and testis. {ECO:0000269 PubMed:22326266}.
KEGG pathways: Glycerophospholipid metabolism
GO function: lysophospholipase activity (IDA)
GO process: lipid metabolic process (IEA)
GO component: endoplasmic reticulum (IDA); integral component of membrane (IEA); lysosome (IEA); mitochondrion (IEA); nucleus (IEA)
Domains: Acyl transferase/acyl hydrolase/lysophospholipase; Cyclic nucleotide-binding domain; Cyclic nucleotide-binding-like; Patatin/Phospholipase A2-related; RmlC-like jelly roll fold